hydrogen sulfide biosynthesis II (mammalian)

Source: MetaCyc pathway diagram

Identifier: PWY66-426

Processes:
1. cys + L-homocysteine => L-cystathionine + hydrogen sulfide
   catalysed by: cystathionine β-synthase (needs or is activated by heme c, PLP, SAM); CSE
2. 2 L-homocysteine => hydrogen sulfide + L-homolanthionine
   catalysed by: CSE
3. 2 cys => hydrogen sulfide + lanthionine
   catalysed by: CSE; cystathionine β-synthase (needs or is activated by heme c, PLP, SAM)
4. cys + H2O => pyruvate + hydrogen sulfide + ammonium
   catalysed by: Cdl; CysM; YhaM; YFR055W; TnaA; MalY; CysK; CSE; MetC
5. cys + H2O => hydrogen sulfide + ser
   catalysed by: cystathionine β-synthase (needs or is activated by heme c, PLP, SAM)
6. H2O + L-homocysteine => ammonium + 2-oxobutanoate + hydrogen sulfide
   catalysed by: CSE
